Norbaeocystin
KEGG compound C21778
Also called: 4-Hydroxytryptamine 4-phosphate

## Properties
- Formula: C10H13N2O4P
- Exact mass: 256.0613
- Mol weight: 256.19

## Reactions
- ATP + 4-Hydroxytryptamine <=> ADP + Norbaeocystin (R11933, EC 2.7.1.222)
- 2 S-Adenosyl-L-methionine + Norbaeocystin <=> 2 S-Adenosyl-L-homocysteine + Psilocybin (R11934, EC 2.1.1.345)
- S-Adenosyl-L-methionine + Norbaeocystin <=> S-Adenosyl-L-homocysteine + Baeocystin (R11935, EC 2.1.1.345)

## Pathways
- Indole alkaloid biosynthesis (map00901)
- Metabolic pathways (map01100)
- Biosynthesis of secondary metabolites (map01110)

## Modules
- Psilocybin biosynthesis, tryptophan => psilocybin (M00962)

## Cross-references
- CAS: 21420-59-7
- PubChem: 354339121
- PDB-CCD: XP6[PDBj]
